Pathway figure: Kisspeptin signaling in astrocytes
Paper: Astrocytes: a star emerges in the control of reproductive hormones. Ali Abbara, et al. J Clin Invest. 2024 Aug 1;134(15). PMC11290961, F1

Caption: Kisspeptin stimulation of kisspeptin receptors on astrocytes decreases their production of prostaglandin E2 (PGE2). PGE2 is a stimulatory input onto GnRH neurons. Consequently, the kisspeptin-astrocyte signaling pathway constrains kisspeptin-induced stimulation of GnRH neurons. Kisspeptin neurons in the arcuate nucleus of the hypothalamus are responsible for pulsatile GnRH/LH secretion and respond to negative feedback from sex steroids. Kisspeptin neurons in the preoptic nucleus of the hypothalamus respond to positive feedback from higher levels of sex steroids to induce the midcycle ovulatory LH surge in females. FSH, Follicle Stimulating Hormone; LH, Luteinizing Hormone; GnRH, Gonadotropin Releasing Hormone; KNDy, Kisspeptin Neurokinin B, Dynorphin
